Organism: Scheffersomyces stipitis (strain ATCC 58785 / CBS 6054 / NBRC 10063 / NRRL Y-11545) (Yeast) (Pichia stipitis)

Member: NAD(P)H-dependent D-xylose reductase, gene XYL1, UniProt P31867, EC 1.1.1.430, 1.1.1.431
  D-xylose + NADH + H(+) => xylitol + NAD(+) [RHEA:27441] PMID:3921014
  D-xylose + NADPH + H(+) => xylitol + NADP(+) [RHEA:27445] PMID:3921014
  Regulation: NADP(+) is a potent inhibitor of both the NADPH- and NADH-linked xylose reduction, whereas NAD(+) showS strong inhibition only with the NADH-linked reaction.
  Evidence for the pathway: experimental (PMID:3921014)

Pathway: D-xylose degradation (carbohydrate metabolism) in Scheffersomyces stipitis (strain ATCC 58785 / CBS 6054 / NBRC 10063 / NRRL Y-11545) (Yeast) (Pichia stipitis).
